A drug

## Properties
* Formula: C29H23F6N5O3
* Exact mass: 603.1705
* Mol weight: 603.51

## Efficacy
* Antimigraine, Calcitonin receptor-like receptor antagonist

## Targets
* CALCRL

## Pathways of the targets
* Neuroactive ligand-receptor interaction (hsa04080)
* Vascular smooth muscle contraction (hsa04270)

## Metabolism
* Enzyme: CYP3A4

## Class
* Metabolizing enzyme substrate
* DG01633  CYP3A/CYP3A4 substrate
* DG02913  CYP3A4 substrate

The drug described above: Atogepant (USAN)
KEGG drug D11313
Also called: Qulipta (TN); Aquipta (TN)

## Classification
* Anatomical Therapeutic Chemical (ATC) classification > N NERVOUS SYSTEM > N02 ANALGESICS > N02C ANTIMIGRAINE PREPARATIONS > N02CD Calcitonin gene-related peptide (CGRP) antagonists > N02CD07 Atogepant
* USP drug classification > Antimigraine Agents > Calcitonin Gene-Related Peptide (CGRP) Receptor Antagonist > Atogepant
* Drug groups > Metabolizing enzyme substrate > DG01633  CYP3A/CYP3A4 substrate > DG02913  CYP3A4 substrate > DG03330  Atogepant
* Target-based classification of drugs > G Protein-coupled receptors > Secretin receptor family > Calcitonin > CALCRL
* New drug approvals in the USA [br08319.html] > New molecular entities and new therapeutic biological products
* New drug approvals in Europe [br08329.html] > European public assessment reports (EPAR) authorised medicine
* New drug approvals in the USA, Europe and Japan [br08328.html] > Approval dates by FDA, EMA and PMDA
* Drug metabolizing enzymes and transporters [br08309.html] > Drug metabolizing enzymes

## Comment
* Treatment of migraine
* ATC code: N02CD07
* Chemical structure group: DG03330
* Product (DG03330): D11313<US> D13026<JP>

## Cross-references
* CAS: 1374248-81-3
* PubChem: 384585291
* ChEBI: 196955
